Type: protein
Organism: Homo sapiens

Targets:
- [this protein] up-regulates BAX (indirect). PMID 15071501
- [this protein] up-regulates APP by phosphorylation at Thr743. PMID 24610780
- [this protein] up-regulates the activity of BCL2L11 by phosphorylation at Ser59, Ser77. PMID 12818176
- [this protein] up-regulates BCL2L11 by phosphorylation at Thr116. PMID 18498746
- [this protein] up-regulates the activity of HNRNPK by phosphorylation at Ser353, Ser216. PMID 11259409
- [this protein] up-regulates JUN by phosphorylation at Ser63, Ser73. PMID 20395206
- [this protein] up-regulates MAPK8IP3 by phosphorylation at Thr265, Thr286, Thr275. PMID 15767678
- [this protein] up-regulates TP53 by phosphorylation. PMID 14699954
- [this protein] down-regulates the activity of ATN1 by phosphorylation at Ser739. PMID 12812981
- [this protein] destabilizes BCL2L11 by phosphorylation at Ser69. PMID 15486195
- [this protein] down-regulates CDC25C by phosphorylation at Ser168. PMID 20220133
- [this protein] down-regulates DIABLO by phosphorylation. PMID 17686459
- [this protein] down-regulates the activity of HNRNPK by phosphorylation at Ser284. PMID 11231586
- [this protein] down-regulates the activity of KIF5C by phosphorylation at Ser176. PMID 19525941
- [this protein] down-regulates NFATC1 by phosphorylation at Ser172. PMID 10652349
- [this protein] down-regulates PPM1J by phosphorylation at Ser93. PMID 18553930
- [this protein] down-regulates SFN by phosphorylation at Ser186. PMID 15071501
- [this protein] down-regulates STMN1 by phosphorylation at Ser38. PMID 20630875
- [this protein] down-regulates STMN2 by phosphorylation at Ser73, Ser62. PMID 11718727
- [this protein] down-regulates YWHAZ by phosphorylation at Ser184. PMID 15071501

Regulator: MAPK10
Identifier: P53779
Protein name: Mitogen-activated protein kinase 10